A biosynthetic gene cluster
Organism: Streptomyces arenae DSM 40737 (NCBI taxon 29301)
Biosynthetic class: PKS
Locus: JAKQYH010000014.1, positions 94867-120787. Evidence linking the locus to the compound: Heterologous expression
Annotation: completeness complete, quality questionable.

Genes, in cluster order
- MB828_08060 (41 aa, + strand): histidine kinase dimerization/phosphoacceptor domain-containing protein
- ncnR (MB828_08065, MCG7203797.1; 202 aa, - strand): response regulator transcription factor. predicted role: regulatory
- MB828_08070 (MCG7203798.1; 310 aa, + strand): MBL fold metallo-hydrolase. predicted role: biosynthetic, additional
- MB828_08075 (MCG7203799.1; 170 aa, - strand): flavin reductase family protein. predicted role: biosynthetic, additional
- MB828_08080 (MCG7203800.1; 510 aa, + strand): acyl-CoA carboxylase subunit beta. predicted role: biosynthetic, additional
- MB828_08085 (MCG7203801.1; 269 aa, + strand): AfsR/SARP family transcriptional regulator. predicted role: regulatory
- MB828_08090 (MCG7203802.1; 142 aa, - strand): nuclear transport factor 2 family protein
- MB828_08095 (MCG7203803.1; 261 aa, + strand): 3-oxoacyl-ACP reductase. predicted role: biosynthetic, additional; domain order PKS_KR
- MB828_08100 (MCG7203804.1; 245 aa, + strand): SDR family oxidoreductase. predicted role: biosynthetic, additional; domain order PKS_KR
- MB828_08105 (MCG7203805.1; 344 aa, + strand): LLM class flavin-dependent oxidoreductase. predicted role: biosynthetic, additional
- ncnN (MB828_08110, MCG7203806.1; 267 aa, + strand): prenaphthocyclinone oxidase
- MB828_08115 (MCG7203807.1; 405 aa, - strand): flavin-dependent monooxygenase. predicted role: biosynthetic, additional; domains Acyl-CoA_dh_N
- MB828_08120 (MCG7203808.1; 136 aa, - strand): DoxX family protein
- ncnM (MB828_08125, MCG7203809.1; 292 aa, + strand): naphthocyclinone dimerase. predicted role: other
- MB828_08130 (MCG7203810.1; 401 aa, + strand): acyltransferase. predicted role: biosynthetic, additional
- MB828_08135 (MCG7203811.1; 498 aa, - strand): DHA2 family efflux MFS transporter permease subunit. predicted role: transport
- MB828_08140 (MCG7203812.1; 264 aa, + strand): TetR family transcriptional regulator. predicted role: regulatory
- MB828_08145 (MCG7203813.1; 143 aa, + strand): PPOX class F420-dependent oxidoreductase. EC 1.-.-.-
- MB828_08150 (MCG7203814.1; 314 aa, - strand): TIGR03619 family F420-dependent LLM class oxidoreductase. predicted role: biosynthetic, additional; EC 1.-.-.-
- MB828_08155 (MCG7203815.1; 287 aa, + strand): SAM-dependent methyltransferase. EC 2.1.1.-
- MB828_08160 (MCG7203816.1; 186 aa, + strand): hypothetical protein
- MB828_08165 (MCG7203817.1; 315 aa, - strand): aromatase/cyclase. predicted role: biosynthetic, additional; domain order Polyketide_cyc2 - Polyketide_cyc
- MB828_08170 (MCG7203818.1; 86 aa, - strand): acyl carrier protein. predicted role: biosynthetic, additional; domain order ACP
- MB828_08175 (MCG7203819.1; 429 aa, - strand): ketosynthase chain-length factor. predicted role: biosynthetic; domain order PKS_KS(Iterative-KS)
- MB828_08180 (MCG7203820.1; 421 aa, - strand): beta-ketoacyl-[acyl-carrier-protein] synthase family protein. predicted role: biosynthetic; domain order PKS_KS(Iterative-KS)
- MB828_08185 (MCG7203821.1; 314 aa, - strand): M56 family metallopeptidase
- MB828_08190 (MCG7203822.1; 127 aa, - strand): BlaI/MecI/CopY family transcriptional regulator

Enzyme order: ncnA/ncnB/ncnC -> ncnQ -> ncnD -> ncnE -> ncnP -> ncnG -> ncnH/ncnT -> ncnN -> ncnM -> ncmO -> ncnL -> ncnJ -> ncnI => naphthocyclinone [PMID 37989784]

References: PMID 10206788, PMID 37989784

This cluster makes α naphtocyclinoic acid, fogacin (MIBiG BGC0000248).

Compounds
- α naphtocyclinoic acid: C32H28O15, 652.1400 Da; SMILES C[C@H](O1)C2=C(O)C(C([C@@H]3C[C@@]4(OC(C)=O)C5=C3C(O)=C(C(C(O)=C(CC(O)CC(O)=O)C6=O)=O)C6=C5O)=O)=C4C=C2C[C@@H]1CC(O)=O; bioactivity: antibacterial
- fogacin: C16H16O6, 304.0900 Da; SMILES OC(C[C@H]1CC2=CC3=C(C(O)=CC=C3O)C(O)=C2[C@H](C)O1)=O